NSC624206
organism not stated, Comparative Toxicogenomics Database, MeSH C573702

Effects on cell and tissue processes:
- NSC624206 results in increased negative regulation of protein ubiquitination (PMID 32553709)
- [NSC624206 results in increased negative regulation of protein ubiquitination] which results in decreased ubiquitin activating enzyme activity (PMID 32553709)
